1,6-anhydro-N-acetylmuramate degradation in Burkholderia orbicola (strain AU 1054)

Class: Amino-sugar metabolism

Member: Anhydro-N-acetylmuramic acid kinase, gene anmK (Bcen_0199), UniProt Q1BZ42, EC 2.7.1.170
  1,6-anhydro-N-acetyl-beta-muramate + ATP + H2O = N-acetyl-D-muramate 6-phosphate + ADP + H(+) [RHEA:24952]
  Function: Catalyzes the specific phosphorylation of 1,6-anhydro-N-acetylmuramic acid (anhMurNAc) with the simultaneous cleavage of the 1,6-anhydro ring, generating MurNAc-6-P. Is required for the utilization of anhMurNAc either imported from the medium or derived from its own cell wall murein, and thus plays a role in cell wall recycling.
  Evidence for the pathway: by sequence model
